RHEA:28466: pyridoxamine(in) = pyridoxamine(out)

Left side:
- pyridoxamine [pyridoxaminium(1+)] (inside): CHEBI:57761; formula C8H13N2O2, charge 1; SMILES Cc1ncc(CO)c(C[NH3+])c1O
Right side:
- pyridoxamine [pyridoxaminium(1+)] (outside): CHEBI:57761; formula C8H13N2O2, charge 1; SMILES Cc1ncc(CO)c(C[NH3+])c1O
Reaction SMILES (left to right): CC1=NC=C(CO)C(C[NH3+])=C1O>>CC1=NC=C(CO)C(C[NH3+])=C1O
Status: approved, transport across a membrane, chemically balanced.
Cross-references: EcoCyc TRANS-RXN0-213; MetaCyc TRANS-RXN0-213
